Regulon: CceR (GapR) regulon
Species: Loktanella vestfoldensis SKA53
Database: RegPrecise 3
Biological process: Central carbohydrate metabolism
Effector: 6-phosphogluconate
Regulator family: LacI
Regulator locus tag: SKA53_12393
Regulog: CceR (GapR) - Rhodobacterales
Regulator type: Transcription factor
Size: 11 genes in 9 operons
Method: comparative genomics reconstruction; positions are relative to the first gene's start codon

Regulated operons:
- zwf-pgl-pgi. Site: GGGCGTTAGCGCTAACGAAA at -42 (score 5.3). Genes: zwf (SKA53_03186): Glucose-6-phosphate 1-dehydrogenase (EC 1.1.1.49); pgl (SKA53_03191): 6-phosphogluconolactonase (EC 3.1.1.31), eukaryotic type; pgi (SKA53_03196): Glucose-6-phosphate isomerase (EC 5.3.1.9).
- edd. Site: CCTTGTTAGCGCTAACACAA at -58 (score 5.6). Genes: edd (SKA53_05488): Phosphogluconate dehydratase (EC 4.2.1.12).
- pykA. Site: TGCTGTTACCGCTAACGGGC at -39 (score 5.4). Genes: pykA (SKA53_10229): Pyruvate kinase (EC 2.7.1.40).
- gapA. Sites: GAATGTTGGCGCAAACATTT at -135 (score 5.1); AACATTTAGCGGTAACAGCA at -122 (score 4.7); GTCTGTTACCGTTAACACCC at -93 (score 5). Genes: gapA (SKA53_02881): Gllyceraldehyde-3-phosphate dehydrogenase (EC 1.2.1.13).
- pckA. Sites: ATTTGGTTGCGCTAACATGC at -125 (score 5.2); ATTTGGTTGCGCTAACGTTT at -105 (score 4.8). Genes: pckA (SKA53_13138): Phosphoenolpyruvate carboxykinase (EC 4.1.1.49).
- gapB. Site: CAATGTTAGCGCCAACATTC at -40 (score 5.6). Genes: gapB (SKA53_02871): Glyceraldehyde-3-phosphate dehydrogenase (EC 1.2.1.13).
- scrK. Site: ATTTGTTATCGCTAACAGCC at -40 (score 5.4). Genes: scrK (SKA53_01436): Fructokinase (EC 2.7.1.4).
- eno. Site: CACTGATACCGCTAACATCG at -38 (score 5.1). Genes: eno (SKA53_03091): Enolase (EC 4.2.1.11).
- fba. Sites: CGCCGTTTGCGATAACATCC at -104 (score 5.3); GTCCGTTCGCGCTAACATAT at -83 (score 5.1). Genes: fba (SKA53_05615): Fructose-bisphosphate aldolase class I (EC 4.1.2.13).
